Curated chemical-gene interactions, Comparative Toxicogenomics Database (part 2 of 6)
Organism: Mus musculus

- Myl1, Myl12a, Myl2, Myl3, Myl7, Mylip, Mylk, Mylk3, Mylpf, Myo18b, Myo1c, Myo1d, Myo5c, Myocd, Myod1, Myof, Myog, Myom1, Myom2, Myoz2, Myrf, Myzap, Nab1, Nab2, Nagpa, Nap1l5, Nbl1, Nckap1l, Ndrg1, Neb, Nebl, Nectin4, Nek11, Nek5, Nepn, Nes, Net1, Neto1, Nexn, Nfic, Ngfr, Nhsl2, Niban1, Niban2, Nid1, Nid2, Nkd1, Nkd2, Nkx2-1, Nkx2-2, Nkx2-3, Nkx2-5, Nkx3-1, Nkx6-1, Nme5, Nme9, Nnat, Nos3, Nostrin, Notch4, Noto, Notum, Nox4, Nphp1, Npr1, Npr3, Nptx1, Nptx2, Npvf, Nqo1, Nrk, Nrp1, Nrp2, Nrros, Nrxn1, Nt5e, Ntf3, Ntf5, Ntm, Ntn1, Ntng1, Nup62cl, Nupr1, Nxf7, Nxn, Nyap1, Nyap2, Oaf, Oasl2, Ocln, Odad1, Odad4, Ogn, Olfml1, Olfml2a, Olfml2b, Olfml3, Oprk1, Optc, Osmr, Osr1, P2ry14, P2ry6, P3h1, P3h2, P3h3, P4ha2, P4ha3, Pag1, Pakap, Pamr1, Pappa2, Papss2, Parm1, Parp14, Parp3, Patj, Pax1, Pax9, Pcdh1, Pcdh10, Pcdh12, Pcdh18, Pcdh7, Pcdh9, Pcdha9, Pcdhb19, Pcdhb20, Pcdhb22, Pcdhga5, Pcdhgb4, Pcolce, Pcsk5, Pde1a, Pde3a, Pde4b, Pde4d, Pde5a, Pde8b, Pdgfa, Pdgfb, Pdgfc, Pdgfra, Pdgfrb, Pdgfrl, Pdlim1, Pdlim2, Pdlim3, Pdlim5, Pdyn (PMID 30951980)
- Peak1, Pear1, Pecam1, Peg10, Peg3, Peg3os, Penk, Perp, Pf4, Pepf, Pgam2, Pgf, Pgghg, Pglyrp1, Pgm5, Phactr2, Phf19, Phlda1, Phlda2, Phldb2, Phox2b, Phyhd1, Pi16, Piezo2, Pih1d2, Pitx3, Pkd2, Pkdcc, Pkp1, Pkp3, Pla2g4a, Pla2r1, Plac1, Plac8, Plau, Plaur, Plbd1, Pld1, Pld2, Plekha2, Plekhb1, Plekhg3, Plekhg6, Plekhh2, Plekho2, Plet1, Plet1os, Pln, Plod2, Pls1, Pls3, Plscr1, Plscr2, Pltp, Plvap, Plxdc1, Plxdc2, Plxna2, Plxnd1, Pmepa1, Pmp22, Pnliprp1, Podn, Podxl, Pomc, Pon2, Popdc1, Popdc2, Pparg, Ppfibp1, Ppfibp2, Ppic, Ppl, Ppm1j, Ppp1r13b, Ppp1r14c, Ppp1r3b, Ppp1r3c, Pramel13, Prdm1, Prdm6, Prelp, Prickle1, Cavin3, Prkch, Prkg1, Prl2a1, Prl2b1, Prl2c3, Prl2c5, Prl3b1, Prl3d1, Prl7a1, Prl7d1, Prl8a9, Procr, Prom1, Prom2, Proser2, Prph, Prr29, Prrx1, Prrx2, Prss12, Prss22, Prss23, Prss35, Prss57, Prss8, Psca, Psg29, Ptbp3, Ptch1, Ptch2, Ptger3, Ptges, Ptgis, Ptgr1, Ptgs1, Ptgs2, Ptk2b, Ptprb, Ptpre, Ptprk, Ptprv, Cavin1, Pwwp2b, Pxdn, Pygl, Pygm, Rab25, Rab27b, Rab29, Rab37, Rab38, Rab3il1, Rab7b, Rabgap1l, Ramp2, Rapgef3, Rarb, Rarg, Rasd1, Rasef, Rasgrp3, Rasip1, Rassf5, Rassf6, Rassf9, Rax (PMID 30951980)
- Rbm24, Rbm47, Rbms1, Rbp1, Rbpms, Rcsd1, Rdh10, Rdm1, Reck, Reg3g, Rem2, Reps2, Rerg, Ret, Rflna, Rfx6, Rgl1, Rgs17, Rgs22, Rgs5, Rhod, Rhoj, Rhox6, Rhox9, Rigi, Rin3, Ripk3, Ripk4, Rnase4, Rnaset2b, Rnf128, Rnf43, Robo3, Robo4, Ror1, Ror2, Rps27rt, Rrad, Rsad2, Rsph1, Rsph4a, Rtl3, Rtp4, Runx1, Runx2, Ryr2, S100a10, S100a11, S100a6, S1pr1, S1pr2, S1pr3, Samd3, Samd4, Samd9l, Sardh, Saxo2, Saxo4, Sbsn, Scara3, Scara5, Scarf1, Scn5a, Sct, Sdc2, Sec14l2, Sec14l3, Sec14l4, Sec24d, Selenop, Sema3a, Sema3c, Sema3d, Sema3e, Sema5a, Sema6d, Sema7a, Septin8, Serpina1b, Serpina1c, Serpina1d, Serpinb11, Serpinb12, Serpinb6a, Serpinb6b, Serpinb9, Serpinb9b, Serpinb9e, Serpinb9g, Serpine1, Serpine2, Serpinf1, Serpinf2, Serping1, Sertad4, Sfmbt2, Sfn, Sfrp5, Sgk3, Sh3bgr, Sh3bgrl2, Sh3d19, Sh3rf2, Sh3tc1, Shank3, Shc1, She, Shh, Shisa2, Shisa6, Shroom4, Siglec1, Siglecg, Six1, Six2, Six6, Slc13a4, Slc16a1, Slc16a12, Slc16a9, Slc17a8, Slc18a2, Slc18a3, Slc24a3, Slc25a10, Slc25a18, Slc2a3, Slc38a3, Slc38a4, Slc39a12, Slc39a4, Slc40a1, Slc4a1, Slc5a7, Slc6a13, Slc6a2, Slc6a3, Slc6a4, Slc7a2, Slc7a8, Slc7a9, Slc8a1, Slco2a1, Slco2b1, Slfn2, Slit1, Slit2, Slit3, Slitrk6, Smad6, Smad9 (PMID 30951980)
- Smagp, Smoc2, Smtn, Smyd1, Snai1, Snai2, Sncaip, Sned1, Snhg18, Sntn, Snx7, Soat2, Sobp, Sod3, Sorcs2, Sostdc1, Sowahb, Sox17, Sox18, Sox7, Sp5, Spaca9, Sparc, Sparcl1, Spata17, Spata18, Spdef, Spef1, Spef2, Sphkap, Spi1, Spin2c, Spink1, Spint1, Spint2, Spock1, Spon2, Spp1, Spp2, Spry1, Spry4, Spsb1, Sptb, Srpx, Srpx2, Sspn, Sstr1, St14, St3gal1, St3gal6, St8sia4, Stab1, Stard13, Stard8, Stat6, Stbd1, Stc1, Steap2, Steap3, Steap4, Sting1, Stk26, Stox1, Stra6, Styxl2, Sulf1, Sumf1, Susd1, Svep1, Svil, Syk, Syngr2, Synj2, Synpo, Synpo2, Synpo2l, Syt7, Sytl1, Sytl2, Tacr1, Tacstd2, Tagln2, Tamalin, Tbc1d8b, Tbx1, Tbx15, Tbx18, Tbx2, Tbx20, Tbx3, Tbx5, Tcea3, Tcf19, Tcf21, Tcp11l2, Tdo2, Tdrd5, Tead4, Tec, Tek, Tekt1, Tekt4, Tenm4, Tep1, Tes, Tfpi, Tgfa, Tgfb1, Tgfb1i1, Tgfb2, Tgfb3, Tgfbi, Tgfbr2, Tgfbr3, Tgm1, Tgm2, Th, Thbd, Thbs2, Thpo, Thsd1, Thsd4, Tie1, Timd2, Timp1, Timp2, Timp3, Timp4, Tinagl1, Tll1, Tln1, Tlr4, Tlx1, Tm4sf1, Tmbim1, Tmc4, Tmc5, Tmem107, Tmem119, Tmem184a, Tmem200a, Tmem204, Tmem212, Tmem252, Tmem26, Cdc50b, Tmem37, Tmem45a, Tmem51, Mymk (PMID 30951980)
- Tmem98, Tmprss2, Tnc, Tnfrsf12a, Tnfrsf9, Tnfsfm13, Tnnc1, Tnnc2, Tnni1, Tnni2, Tnni3, Tnnt2, Tnnt3, Tns1, Tns2, Tns3, Tns4, Tnxb, Tor3a, Tor4a, Tpbgl, Tpbpa, Tpcn1, Tph1, Tph2, Tpm1, Tpm2, Tppp3, Trabd2b, Traf3ip2, Trem2, Trf, Trh, Trib3, Trim14, Trim29, Trim55, Trim63, Trim72, Trmt9b, Trp63, Trpc6, Tshz2, Tspan1, Tspan11, Tspan12, Tspan15, Tspan4, Tspan7, Tspo, Ttc21a, Ttc29, Ttn, Ttr, Twist1, Twist2, Tyrobp, Ube2l6, Ube2ql1, Ubxn10, Ulk4, Unc45b, Unc5b, Unc93b1, Upk1b, Upk3b, Upk3bl, Upp1, Usp29, Usp53, Vamp8, Vasn, Vcan, Vcl, Vegfd, Vgll2, Vgll3, Vil1, Vill, Vnn1, Vrtn, Vsnl1, Vstm4, Vtn, Vwa3a, Vwa5b1, Vwf, Wdr1, Wdr38, Wfdc2, Wif1, Wipf1, Wipi1, Wls, Wnk4, Wnt11, Wnt2, Wnt5b, Wnt6, Wnt9a, Wt1, Xaf1, Xirp1, Zcchc24, Zfp185, Zfp36, Zfp474, Zfp600, Zfp703, Zfp711, Zfpm2, Zim1, Zmynd10 (PMID 30951980)
- Abhd17c, Adamts6, Arhgdig, Arid5b, Arpc1a, Avpr1a, Brd1, Bud13, Casp8ap2, Ccdc39, Cish, Clock, Clpx, Cnpy1, Cpeb4, Crem, Cyp2j9, Cyp4a31, Dcaf6, Ddx23, Defb50, Drd3, Egln3, Elovl3, Epb41l1, Fam169a, Sack1h, Fasl, Fgfr4, Fhip2b, Gbp4, Gclc, Gnao1, Gng2, Gpr75, Grk5, Hacl1, Herc1, Igtp, Insc, Insig2, Irs1, Kif2c, Kif4-ps, Klb, Klf12, Klhl12, Lce1g, Lrp5, Lrrc72, Map4k4, Mlst8, Mreg, Ms4a6c, Nckap5, Nek2, Ntrk1, Nudt5, Nudt7, Nufip2, Obox7, Onecut1, Or10v5, Or14a260, Or4a71, Or4f53, Or51b17, Or7g34, Or8k28, Or9a2, Phf7, Pramel34, Rabggta, Rell1, Rgs3, Rilpl2, S100a14, Safb, Scgb2b18, Scrib, Scube1, Slc10a7, Slc17a1, Slc25a30, Slc30a10, Sly, Smarcd1, Spats2l, Dennd2b, Whr1, Stra6l, Syne1, Tarm1, Tnfaip2, Traf3ip3, Treh, Tspan33, Ttk, Vmn1r238, Vmn2r117, Wdr91, Wrap73, Wrnip1, Zdhhc19, Zfp938 (PMID 33297965)
- Agk, Batf3, Brip1, Bzw1, Ceacam10, Cep57, Cldn34b2, Coq3, D16Ertd519e, Diablo, Efhc2, Enox2, Etfb, Exoc1, Fkbp8, Fmo3, Gpm6a, Gsdmc2, Gtf3a, H2ac10, Ighv2-4, Kars1, Kcnma1, Lypla2, Magea10, Mettl8, Mir5099, Nop53, Nosip, Nup43, Or5b109, Ppif, Ppp5c, Prl8a2, Rnf41, Rptor, Rsu1, Sars2, Sdcbp2, Slc35b3, Spata21, Tada1, Tma16, Tmem87a, Trim59, mt-Te, U2af1, Uri1, Wee1, Zfp60, Zmym1 (PMID 31881267)
- Abra, Ccl12, Ccl7, Ccl9, Cdkn1a, Cebpd, Clec4d, Clec4e, Creld2, Csf3r, Dnaja1, Hsp90aa1, Hspa1a, Hspa1b, Hsph1, Ifi205, Lrrc8d, Map3k6, Mmp8, mt-Rnr1, mt-Rnr2, Nek7, Nle1, Nppb, Otud1, P4ha1, Pfn1, Pknox1, Rcan1, Retnlg, S100a8, S100a9, Sar1a, Selenbp2, Serpinh1, Thbs1, Zfp950 (PMID 37611474)
- Cth, Cyp51, Dbx1, Derl3, Dhcr24, Dhcr7, Fdft1, Fdps, Hmgcr, Hmgcs1, Hsd17b7, Idi1, Kdm5d, Lss, Msmo1, Mvd, Nsdhl, Padi2, Scd1, Sqle, Tm7sf2 (PMID 34850234)
- Capn2, Casp14, Fut9, Hif1a, Il18, Il1rl2, Il1rn, Il22ra1, Il34, Lmnb2, Muc17, Pidd1, Ppard, Ptpn13, Raf1, Sptan1, Tlr1, Tnfrsf11a (PMID 38908815)
- Acaca, Cd36, Dgat1, Fasn, Nr0b2, Nr1h4, Pklr, Slc2a2, Srebf1 (PMID 30145421)
- Cycs, Cyp11a1, Cyp19a1, Dnmt1, Dnmt3b, Dot1l, Sod1, Star (PMID 29741722)
- Atf3, Atf4, Atf6, Creb1, Ddit3 (PMID 35569583)
- Adipoq, Cfd, Fabp4, Plin1 (PMID 30959087)
- Esr1, Esr2, Esrrg, Hsd17b3 (PMID 30196065)
- Bax, Esf1, Trp53 (PMID 32742594)
- Gpx1, Gpx6, Prdx2 (PMID 37286763)
- Cyp17a1, Srd5a1 (PMID 25576683)
- Gadd45b, Hmox1 (PMID 29199064)
- Kcnj11, Mafa (PMID 35457000)
- Agrp (PMID 29909315)
- Drc8 (PMID 32071231)
- Igf1r (PMID 37164221)
- Keap1 (PMID 36541330)
- Nr1h3 (PMID 31778932)
- Ppargc1a (PMID 25111128)

The compound results in decreased expression of mRNA:
- A1bg, Aadac, AAdacl4fm3, Aatk, AB124611, Abca2, Abca3, Abca6, Abca7, Abca8a, Abca8b, Abcb11, Abcb1a, Abcb6, Abcc10, Abcc2, Abcc3, Abcc6, Abcd2, Abcd4, Abcg8, Abhd14b, Abhd15, Abhd17c, Abhd18, Abhd6, Abi3, Abl1, Abl2, Ablim1, Abtb1, Acaca, Acad10, Acap2, Acer2, Ackr2, Acly, Acot1, Acot2, Acot3, Acot4, Acot6, Acot7, Acox1, Acp5, Acrbp, Acsl5, Acsm1, Acsm5, Acss1, Acss3, Actn1, Actr6, Acvr1b, Acvr2b, Acy3, Adam9, Adamdec1, Adamtsl4, Adap1, Adarb1, Adck2, Adcy4, Adcy6, Adcy9, Adcyap1r1, Adgre1, Adgre4, Adgre5, Adgrv1, Adipor2, Adnp, Adpgk, Adprm, Adra1a, Adra1b, Adrb3, Adtrp, Aebp2, Afdn, Afg1l, Afm, Agap3, Agfg2, Agmo, Ago1, Ago2, Ago3, Ago4, Agrn, Agxt, Ahcyl, Ahdc1, Ahnak, Aif1, Aifm2, Ak2, Ak4, Akap1, Akap10, Akap11, Akap9, Akr1c14, Akr1e1, Akt2, Alas2, Alcam, Aldh1b1, Aldh3a2, Aldh3b3, Aldh6a1, Aldh8a1, Alg11, Alkbh5, Amacr, Ambra1, Amer1, Amigo2, Ammecr1l, Amotl2, Ampd2, Anapc15, Ang, Angel1, Angel2, Ank, Ankfy1, Ankhd1, Ankle2, Ankrd11, Ankrd12, Ankrd13a, Ankrd17, Ankrd33b, Ankrd46, Anks1, Ankzf1, Anln, Ano6, Ano8, Anp32a, Anpep, Anxa11, Anxa2, Anxa3, Anxa5, Aox1, Ap1s2, Ap3b1, Ap3m1 (PMID 39298647)
- Ap4m1, Apbb1ip, Apc, Apeh, Aph1b, Apmap, Apoa2, Apoa5, Apob, Apol11b, Apol9a, Apol9b, Apom, App, Appl2, Aqp8, Aqp9, Arap1, Arfgef2, Arhgap11a, Arhgap19, Arhgap25, Arhgap26, Arhgap35, Arhgap6, Arhgdib, Arhgef10l, Arhgef11, Arhgef12, Arhgef19, Arhgef3, Arhgef37, Arhgef39, Arhgef40, Arid1a, Arid1b, Arid2, Arid5b, Arl13b, Arl14ep, Arl4d, Arl5b, Arl6ip1, Armc12, Arnt, Arrdc3, Arsb, Arsk, Asah1, Asah2, Asap1, Asap3, Asb2, Asb7, Asgr2, Ash1l, Asic5, Aspa, Aspg, Asxl1, Atad2, Atat1, Atf6, Atg101, Atg14, Atg2b, Atg4c, Atg4d, Atg9a, Atm, Atmin, Atn1, Atoh8, Atosb, Atp11a, Atp11b, Atp13a1, Atp13a2, Atp13a3, Atp2b1, Atp2b2, Atp2c1, Atp6ap1, Atp6v0a2, Atp6v0b, Atp6v0d2, Atp6v1b2, Atp6v1d, Atp8a1, Atp9b, Atxn1l, Atxn2, Atxn2l, Atxn7l3, Atxn7l3b, Aunip, Aurkb, Avil, Axl, B3galnt1, B3galt4, B4galt4, B4gat1, Bach1, Bak1, Batf3, Bbs10, Bcar1, Bcar3, Bcat2, Bcdin3d, Bche, Bcl2, Bcl2l1, Bcl2l13, Bcl7a, Bcl9, Bco1, Bco2, Bcr, Bfar, Bgn, Bicd2, Bicdl1, Bicral, Bin1, Birc6, Blnk, Bloc1s2, Bltp3a, Bmf, Bmp2, Bmp2k, Bmpr2, Bmyc, Brap, Brca1, Brd10, Brd4, Brpf1, Bsdc1, Btbd2, Btbd6, Btbd8, Btbd9, Btg1, Btnl2, C1qb, C1qc, C1qtnf1 (PMID 39298647)
- C1ra, C1s1, C2cd3, C4bp, C6, C8a, C8g, C9orf72, Cables2, Cadps2, Calcoco1, Calcrl, Camk2d, Camk2g, Camk2n1, Camkk2, Camp, Cant1, Canx, Capn1, Capn10, Ca11, Ca2, Ca3, Ca7, Ca8, Ca9, Card10, Card6, Casd1, Casp3, Casp7, Casp9, Catspere2, Cavin2, Cblb, Cblc, Cbx7, Cc2d1b, Dnaaf19, Ccdc141, Ccdc157, Ccdc169, Ccdc171, Ccdc28b, Ccdc3, Ccdc57, Ccdc71, Ccdc82, Ccdc85b, Ccdc85c, Ccdc88b, Ccdc91, Ccl24, Ccl27a, Ccl5, Ccl6, Ccl9, Ccna2, Ccnb2, Ccnd1, Ccnd3, Ccng2, Ccnl1, Ccnq, Ccny, Ccpg1, Ccr3, Ccr5, Cd163, Cd180, Cd19, Cd207, Cd22, Cd274, Cd300c2, Cd300e, Cd300lb, Cd300ld4, Cd302, Cd3e, Cd52, Cd53, Cd55, Cd5l, Cd68, Cd7, Cd72, Cd74, Cd79a, Cd79b, Cd82, Cd8b1, Cd99l2, Cdadc1, Cdc14b, Cdc20, Cdc25b, Cdc40, Cdc42bpb, Cdc42ep4, Cdc6, Cdca3, Cdca8, Cdh2, Cdh5, Cdk1, Cdk18, Cdk19, Cdk2, Cdk20, Cdkn2a, Cdkn2c, Cds2, Cdt1, Ceacam1, Cebpe, Cecr2, Cela1, Cela2a, Celsr1, Cemip2, Cenatac, Cenpb, Cenpe, Cenpl, Cep104, Cep131, Cep152, Cep164, Cep170b, Cep19, Cep350, Cep55, Cep57l1, Cep68, Cep70, Cers6, Ces1c, Ces1d, Ces1e, Ces1g, Ces2a, Cfap100, Cfap126, Cfap141, Cfap68, Cfhr3, Cfp, Cgrrf1 (PMID 39298647)
- Chac1, Chaf1a, Chchd5, Chd2, Chd3, Chd4, Chd6, Chd7, Chd9, Chdh, Chic2, Chn2, Chp2, Chrd, Chrm1, Cib2, Cic, Cimip3, Cipc, Cirsr, Cisd1, Ciz1, Clasp2, Clcc1, Clcn2, Clcn4, Clcn5, Clcn7, Cldn12, Cldn3, Cldnd1, Clec16a, Clec2d, Clec4a1, Clec4a2, Clec4a3, Clec4f, Clec4g, Clec7a, Clip1, Clk3, Clmn, Cln5, Cln8, Clptm1, Clta, Clu, Cmip, Cmtm4, Cmtr1, Cnih4, Cnn3, Cnnm2, Cnnm3, Cnnm4, Cnot1, Cnot11, Cnot6l, Cnot8, Cnppd1, Cnst, Cntfr, Cntrob, Cobll1, Col14a1, Col27a1, Cops7b, Coq10a, Corin, Coro1a, Coro1b, Coro2a, Cotl1, Cpap, Cpd, Cpeb1, Cpeb2, Cpeb3, Cped1, Cpne3, Cpq, Cpsf4l, Cptp, Cr2, Cracr2b, Creb3l3, Crebbp, Crebl2, Crebrf, Creld1, Crim1, Crisp2, Cry2, Cryba4, Crybg1, Crybg3, Csf2rb, Csk, Csnk2a2, Csprs, Csrnp1, Ctbp1, Ctdsp1, Ctdsp2, Ctdspl, Ctif, Ctnnd1, Ctns, Ctsa, Ctsb, Ctsd, Ctsg, Ctsl, Ctsz, Cttnbp2nl, Cutal, Cux2, Cwf19l1, Cxcl12, Cxcr2, Cxcr3, Cxcr5, Cxcr6, Cxxc5, Cyb561a3, Cyb561d1, Cyb5d1, Cyb5d2, Cyb5r1, Cyb5r3, Cyb5rl, Cybb, Cyld, Cyp1a1, Cyp1a2, Cyp2a22, Cyp2a5, Cyp2b10, Cyp2b9, Cyp2c23, Cyp2c29, Cyp2c37, Cyp2c38, Cyp2c39, Cyp2c54, Cyp2d26, Cyp2d40, Cyp2e1, Cyp2g1, Cyp2j5 (PMID 39298647)
- Cyp3a11, Cyp3a16, Cyp3a41a, Cyp3a44, Cyp3a59, Cyp46a1, Cyp4f14, Cyp4f15, Cyp4v3, Cyp8b1, Cyrib, Cyth1, Cyth4, D2hgdh, Daam1, Dab2, Dab2ip, Dact1, Dapk2, Dbi, Dcaf6, Dclk3, Dclre1a, Dct, Dctn3, Dda1, Ddi2, Ddit4, Ddo, Ddx11, Ddx17, Ddx5, Ddx59, Ddx60, Dennd11, Dennd1a, Dennd3, Dennd4b, Dennd4c, Depdc5, Deptor, Dgcr2, Dgka, Dhdh, Dhfr, Dhrs3, Dhrs7, Dhx35, Dido1, Dipk1c, Dixdc1, Dkk4, Dlg1, Dlg3, Dmac2, Dmbt1, Dmpk, Dmwd, Dnaaf2, Dnaaf9, Dnajb5, Dnajb6, Dnajc1, Dnajc16, Dnajc18, Dnajc22, Dnajc9, Dnase1l3, Dnmbp, Dnmt1, Dnmt3a, Dntt, Dock2, Dock8, Dock9, Dop1b, Dpp4, Dpp7, Dpp8, Dpy19l4, Dpysl3, Dqx1, Dram1, Dsc2, Dse, Dsg1c, Dsg2, Dsp, Dtx3l, Dtx4, Dusp11, Dusp7, Dvl1, Dync2h1, Dyrk1b, Dyrk2, Dysf, Dzank1, E2f1, E4f1, Ebpl, Echdc3, Eci3, Ecm1, Ect2, Eepd1, Efemp1, Efna1, Efna2, Egfl7, Eif2ak1, Eif2ak4, Eif4a2, Eif4b, Eif4ebp2, Elane, Elf2, Elf4, Elk1, Elk4, Ell, Ell3, Elmod2, Elmod3, Eloa, Elovl2, Emc10, Emc8, Eml2, Emp2, Endod1, Eng, Enpep, Enpp1, Enpp3, Enpp5, Entpd8, Ep400, Epas1, Hlf, Epcam, Epg5, Epha1, Ephb2, Ephb6, Epop, Epor, Eps15l1, Eps8l2, Epsti1, Erbb3 (PMID 39298647)
- Erbin, Erc2, Erf, Erg, Ergic3, Esco2, Esrp2, Esrra, Esyt2, Etl4, Etnppl, Eva1a, Evc2, Exd2, Exo5, Ext2, Extl1, Extl3, Eya4, F10, F13b, F2, F3, F5, Faah, Fadd, Fam107a, Fam107b, Fam120b, Fam13a, Fam168a, Fam174b, Fam184b, Fam193a, Fam193b, Fam204a, Fam20c, Fam234a, Fam234b, Fam53b, Fam76a, Fam8a1, Fam91a1, Farp2, Fat1, Fbf1, Fbh1, Fbp1, Fbrs, Fbxl18, Fbxl20, Fbxl3, Fbxl6, Fbxo21, Fbxo3, Fbxo31, Fbxo32, Fbxo9, Fcer1g, Fcgr1, Fcgr3, Fcgrt, Fcho2, Fchsd2, Fcna, Fcrlb, Fech, Fes, Ffar2, Fgd2, Fgd4, Fgfr4, Fgfrl1, Fggy, Fhad1, Fhip1b, Fignl1, Fitm2, Fkbp9, Flcn, Flii, Flt4, Flvcr2, Fmn1, Fmo1, Fmo2, Fmo4, Fmr1nb, Fn3k, Fndc3b, Fnip1, Folr2, Foxj2, Foxj3, Foxk1, Foxn3, Foxo4, Foxp1, Fpgs, Fras1, Frmd4a, Fryl, Fst, Furin, Fut8, Fyb1, Fzd1, Fzd4, Fzd8, G6pdx, Gaa, Gab1, Gabarapl1, Gabbr2, Gabrb3, Galk2, Galm, Galns, Galnt11, Gan, Ganc, Garem1, Gas1, Gas6, Drc4, Gask1a, Gatd1, Gba2, Gbp2, Gbp2b, Gbp4, Gbp5, Gbp8, Gc, Gcat, Gcdh, Gch1, Gcn1, Gda, Gga2, Ggcx, Ggnbp2, Gid4, Gigyf1, Gimap3, Gins3, Gjc3, Gle1, Glg1, Glmp (PMID 39298647)
- Glo1, Glud1, Glul, Gna12, Gnaq, Gngt2, Gnpda1, Gns, Golga2, Golga3, Golga4, Golgb1, Gorab, Gorasp1, Gp2, Gpank1, Gpat3, Gpatch8, Gpbp1l1, Gpd1l, Gphn, Gpr107, Gpr108, Gpr146, Gpr155, Gpr157, Gpr162, Ackr5, Gpr65, Gprc5c, Gprin3, Gpsm1, Greb1l, Grem2, Grid1, Grk2, Grm8, Grpel2, Gskip, Gspt2, Gstk1, Gstm6, Gstp3, Gstt1, Gtf2ird2, Gtf3c4, Gtpbp2, Gtpbp6, Guca1a, Gucd1, Gulo, Gypc, Gzf1, Gzma, H1f3, H2-Aa, H2-Ab1, H2az2, H2bc8, H2-D1, H2-DMa, H2-DMb2, H2-K1, H2-Q1, H2-T22, H2-T23, H2-T24, H2-T25, H4c9, H6pd, Haao, Habp2, Hacd2, Hamp, Hao2, Harbi1, Hars2, Hbegf, Hbp1, Hc, Hck, Hcls1, Hdac11, Hdac5, Heca, Hectd1, Hectd3, Hectd4, Herc2, Herc3, Hes1, Hexa, Hexb, Hgfac, Hgsnat, Hhipl1, Hhipl2, Hic2, Hip1, Hipk1, Hipk3, Hivep2, Hjurp, Hjv, Hk3, Hmbox1, Hmcn2, Hmga1b, Hmgb2, Hnrnpc, Hook2, Hook3, Hpcal1, Hpd, Hpgd, Hps4, Hps6, Hpse2, Hs1bp3, Hs3st3a1, Hscb, Hsd11b1, Hsd17b6, Hsdl2, Hsf2bp, Hspa2, Hunk, Huwe1, Hyal1, Hyal2, Hykk, Iba57, Ice1, Icmt, Id1, Idh2, Ifi202b, Ifi204, Ifi206, Ifi208, Ifi209, Ifi213, Ifi30, Ifit3b, Ifngr1, Ifngr2, Ift122, Ift140, Igf2r, Igfbp4 (PMID 39298647)
- Igfbp5, Igsf6, Igsf8, Ikbkb, Ikzf3, Il10rb, Il11ra1, Il13ra1, Il15, Il16, Il17ra, Il18, Il1r1, Il1rn, Il2ra, Il2rb, Il2rg, Il4ra, Ilf3, Ilrun, Impa1, Impa2, Incenp, Inf2, Ing1, Inmt, Inpp4a, Inpp5d, Inppl1, Insr, Ints10, Ints7, Ip6k1, Ip6k2, Ipmk, Iqce, Iqgap1, Iqgap2, Iqgap3, Iqsec1, Iqsec2, Irag2, Ireb2, Irf1, Irf2, Irf2bpl, Irf8, Irs1, Irx1, Irx3, Itch, Itfg1, Itga1, Itga10, Itga2, Itga3, Itga9, Itgal, Itgam, Itgav, Itgb1, Itgb2, Itgb3bp, Itgb5, Itgb7, Itih1, Itih2, Itih4, Itm2b, Itpr1, Itpr2, Itpr3, Itprid2, Iyd, Izumo4, Jade1, Jdp2, Jmjd1c, Jmjd8, Jmy, Josd1, Jup, Kalrn, Kank1, Kansl1, Kansl1l, Kat2b, Kat6a, Kat6b, Katnip, Kbtbd6, Kcna2, Kcnab3, Kcnj2, Kcnj8, Kcnk13, Kcnn2, Kctd2, Kctd21, Kdm2a, Kdm2b, Kdm3b, Kdm4a, Kdm4b, Kdm5c, Kdm6b, Kdm7a, Kdr, Kdsr, Khnyn, Kidins220, Kif11, Kif13a, Kif15, Kif16b, Kif18b, Kif1b, Kif20a, Kif23, Kifc2, Kit, Kiz, Klc4, Klf10, Klf12, Klf15, Klf3, Klf6, Klhdc7a, Klhl11, Klhl13, Klhl22, Klhl24, Klhl26, Klhl3, Klhl33, Klhl6, Klhl9, Klkb1, Klrd1, Klre1, Klrk1, Kmt2b, Kmt2d, Kmt2c, Kmt5b, Kmt5c, Kng2, Knl1, Knstrn, Kntc1 (PMID 39298647)
- Krt23, Krt72, Lama3, Lamb2, Lamc1, Lamc3, Lamp1, Lamp2, Laptm5, Lbh, Lclat1, Lcor, Lcp1, Lcp2, Ldah, Lect2, Leng8, Leng9, Lepr, Leprot, Letm2, Letmd1, Lgals3, Lgals4, Lgmn, Lgr4, Lgr5, Lhx6, Lig1, Lima1, Limd2, Limk2, Lims2, Lin7c, Lipa, Lipc, Liph, Lipo2, Lipo3, Llgl2, Lman2l, Lmbr1l, Lmbrd1, Lmbrd2, Lmf2, Lmnb1, Lmod2, Lnpep, Lnx1, Lonrf1, Lpcat3, Lpgat1, Lpin2, Lpp, Lrit1, Lrit2, Lrp10, Lrp12, Lrp3, Lrp4, Lrp6, Lrrc42, Lrrc56, Lrrc8c, Lrrc8d, Lsm10, Lst1, Ltf, Ltk, Luc7l2, Ly6a2, Ly6c1, Ly6d, Ly6f, Ly6g2, Ly75, Ly86, Ly9, Lyn, Lyst, Lyz2, Lzts3, Macf1, Macir, Macrod2, Mad1l1, Madd, Maf, Maf1, Mafg, Magix, Man1a, Man1a2, Man1b1, Man2a2, Man2b1, Man2b2, Manba, Maoa, Map1lc3b, Map2k3, Map2k5, Map2k6, Map3k13, Map3k14, Map3k21, Map4k2, Mapk14, Mapk15, Mapk1ip1, Mapk7, Mapre2, Marchf1, Marchf6, Marchf7, Marchf9, Marco, Marf1, Mark4, Mast3, Mat2b, Maz, Mbl2, Mboat7, Mbtd1, Mbtps1, Mcat, Mcc, Mccc1, Mcl1, Mcm5, Mcoln1, Mdc1, Mecom, Mecp2, Med12, Med13l, Mef2a, Men1, Mertk, Met, Metap1d, Mfhas1, Mfsd11, Slc71a2, Slc60a2a, Mfsd6, Mga, Mgam, Mgat1, Mgat5 (PMID 39298647)
- Mia2, Mia3, Mib2, Mical1, Mical2, Micall1, Midn, Mief2, Miga2, Mindy2, Mindy4, Minpp1, Mki67, Mkks, Mknk1, Mlh3, Mllt3, Mllt6, Mlph, Mlxip, Mlxipl, Mlycd, Mmd, Mme, Mmp15, Mmp27, Mmp8, Mnt, Mob1a, Mob3b, Mocs1, Mocs2, Mon1b, Mon2, Mov10, Mpg, Mpo, Mprip, Mpzl2, Mpzl3, Mr1, Mras, Mrc1, Mrnip, Mrpl9, Mrps10, Ms4a1, Ms4a4b, Ms4a6b, Ms4a6d, Msh2, Msl2, Msn, Mt1, Mtarc2, Mtcl1, Mterf4, Mtif3, Mtmr11, Mtmr7, Mtor, Mtr, Mttp, Muc17, Mug2, Mup14, Mup19, Mup22, Mup-ps16, Mxd4, Mxi1, Myadm, Mycl, Myd88, Myh9, Mylk, Myo18a, Myo9a, Myof, Myom1, Myorg, Myrf, Mzb1, N4bp2, N4bp2l1, Naa80, Naaladl2, Nab2, Nacc2, Nadk, Nadk2, Naf1, Naglu, Nagpa, Naip1, Naip2, Naip6, Nalf1, Narf, Nat8f1, Nat8f2, Nat8f7, Nbr1, Ncam2, Ncapd2, Ncapd3, Ncaph, Nceh1, Ncf2, Nckap1l, Ncln, Ncmap, Ncoa2, Ncoa4, Ncoa6, Ncor1, Ncor2, Ncstn, Ndel1, Ndst1, Ndufaf6, Nectin1, Nectin3, Nedd1, Nedd4l, Neil1, Nek8, Neo1, Neu1, Neurl1b, Neurl4, Nf1, Nf2, Nfam1, Nfatc1, Nfatc3, Nfe2l3, Nfia, Nfib, Nfix, Nfkbia, Nfkbil1, Nfx1, Ngp, Nhlrc2, Nhsl3, Niban1, Nipal3, Nipbl, Nisch (PMID 39298647)
- Nkapd1, Nlrc5, Nlrp6, Nmnat3, Nmt2, Nnmt, Nnt, Notch1, Notch2, Notch4, Notum, Nox4, Npas3, Npat, Npc1, Npc1l1, Npc2, Npr2, Nptn, Nqo2, Nr1d2, Nr1i3, Nr2c2, Nr3c1, Nr3c2, Nr5a2, Nr6a1, Nrbf2, Nrn1, Nrp2, Nsmaf, Nt5c3, Nt5e, Nucb1, Nudt12, Numa1, Nup210, Nup214, Nup85, Nusap1, Nxpe2, Nxt2, Oaf, Oas1a, Oas1g, Ocln, Ogfod1, Ogfod2, Ogfrl1, Ogt, Osbpl3, Osbpl5, Osgin1, Otud1, Otud5, Otulinl, Oxsr1, P2ry1, P2ry12, P2ry13, P2ry4, Pabpc4l, Pacs2, Pag1, Pah, Pak4, Palmd, Pamr1, Pank1, Pank2, Paox, Paqr7, Pard3, Parp11, Parp6, Pars2, Parvg, Patz1, Paxip1, Pbk, Pcbp2, Pcbp4, Pcdh1, Pcf11, Pcgf5, Pcid2, Pcmtd1, Pcmtd2, Pcnt, Pcnx1, Pcnx3, Pcnx4, Pcsk5, Pcsk6, Pcsk7, Pctp, Pcyox1, Pcyox1l, Pcyt1b, Pdcd4, Pde4a, Pde4c, Pde4d, Pde4dip, Pde6c, Pde7b, Pdgfa, Pdgfd, Pdgfrb, Pdia5, Pdk1, Pdp2, Pdpk1, Pdpr, Pdrg1, Pdxp, Pdzk1ip1, Peak1, Peds1, Peli2, Peli3, Pepd, Pex6, Pfas, Pfkfb2, Pfkm, Pgap1, Pgap6, Pgm2l1, Pgpep1, Phactr4, Phc3, Phf1, Phf11d, Phf2, Phf20, Phf3, Phf7, Phlpp1, Phlpp2, Pi4k2b, Pianp, Pias3, Pias4, Pigc, Pigg, Pigm, Pign, Pigo, Pigq (PMID 39298647)
- Pigr, Pik3ap1, Pik3c2a, Pik3c3, Pik3ca, Pik3cb, Pik3r4, Pim1, Pimreg, Pip4k2c, Pip4p1, Pira1, Pirb, Pitpnm2, Pitrm1, Pkd1, Pkib, Pkmyt1, Pkn2, Pkp4, Pla1a, Pla2g15, Pla2g4a, Pla2g6, Plac8, Plagl2, Plbd2, Plcb1, Plce1, Pld3, Pld4, Plec, Plekha5, Plekha6, Plekha7, Plekhf1, Plekhg2, Plekhg3, Plekhg5, Plekhg6, Plekhm1, Plin3, Plk5, Plod1, Plod3, Plpp3, Plppr1, Plscr2, Pltp, Plxna2, Plxna3, Plxnb1, Plxnb2, Pmel, Pml, Pnisr, Pnpla2, Pnpla5, Pnrc2, Pofut2, Pofut3, Pogk, Pola1, Pola2, Pold1, Pold3, Pold4, Polg, Poli, Poll, Polm, Poln, Polr1h, Polr2b, Polr2m, Polr3b, Pomgnt1, Pomt1, Pomt2, Pon1, Pon3, Pou2f1, Ppara, Ppard, Ppargc1a, Ppargc1b, Ppcdc, Ppip5k2, Ppm1a, Ppm1b, Ppm1m, Ppme1, Ppp1r15a, Ppp1r15b, Ppp1r16a, Ppp1r36, Ppp1r37, Ppp1r3g, Ppp1r9b, Ppp2r1b, Ppp2r3a, Ppp4r4, Ppt1, Ppt2, Pptc7, Ppwd1, Pram1, Prc1, Prdx4, Prelp, Prep, Prex1, Prex2, Prg2, Prkacb, Prkag2, Prkce, Prkcsh, Prkcz, Prnp, Proc, Prodh, Prom1, Prom2, Prox2, Prpf18, Prpf8, Prr11, Prr12, Prr16, Prr36, Prr5l, Prrc2b, Prrg1, Prss53, Prtn3, Psap, Psd3, Pskh1, Psmc3ip, Psrc1, Pstk, Ptbp3, Ptcd1, Ptch1, Ptdss1, Ptgds, Ptger3, Ptger4, Ptgs1 (PMID 39298647)
- Ptk2b, Ptp4a3, Ptpn1, Ptpn23, Ptprb, Ptprc, Ptprcap, Ptprd, Ptpre, Ptprf, Ptprg, Ptprj, Ptprk, Pura, Pxdc1, Pxk, Pxn, Pygo1, Pyroxd2, Pzp2, Qpct, Qpctl, R3hdm2, Rab11fip1, Rab11fip3, Rab11fip5, Rab17, Rab20, Rab30, Rab37, Rab3il1, Rab3ip, Rab43, Rab44, Rab9, Rabep1, Rabep2, Rabgap1l, Rabl2, Rabl6, Rac2, Racgap1, Rad1, Rad21, Rad51d, Rad54l, Raet1e, Ralgapa2, Ralgps1, Ralgps2, Ranbp10, Rap2a, Rara, Rasa3, Rasa4, Rasgrp1, Rasgrp2, Rasl11b, Rassf3, Rassf5, Rassf6, Rassf7, Rassf8, Rb1cc1, Rbfa, Rbl2, Rbm20, Rbm22, Rbm33, Rbm47, Rbp1, Rcan2, Rcbtb1, Rcl1, Rcor3, Rdh16f2, Rdh5, Rdh7, Reep3, Reg1, Rell1, Reps2, Rere, Retreg1, Retreg2, Retreg3, Rev1, Rev3l, Rexo5, Rftn2, Rfx1, Rfx4, Rgl1, Rgl3, Rgn, Rgs12, Rgs18, Rgs2, Rgs3, Rhbdd2, Rhbdd3, Rhbdf1, Rhobtb3, Rhod, Rhof, Rhou, Rhpn2, Ric1, Rictor, Rilp, Rilpl2, Rims3, Rin2, Rin3, Ring1, Ripk1, Ripk4, Ripor2, Rmnd1, Rmnd5a, Rnase4, Rnaset2b, Rnd1, Rnf114, Rnf122, Rnf125, Rnf128, Rnf13, Rnf14, Rnf167, Rnf186, Rnf19b, Rnf214, Rnf216, Rnf225, Rnf31, Rnf38, Rnf39, Rnf44, Rnpepl1, Ro60, Robo1, Robo2, Robo4, Rora, Rpa2, Rpl26, Rpl30, Rpn2, Rpp21 (PMID 39298647)
- Rpp25l, Rprd1a, Rps27a, Rps29, Rps6ka1, Rreb1, Rrm2, Rsad1, Rsph4a, Rtkn, Rtl8b, Rtn4, Rtp4, Rubcn, Rufy3, Rundc1, Rwdd3, Rxrb, Ryk, S100a9, S1pr2, S1pr5, Sacs, Sall2, Sall4, Samd1, Samd4, Samd8, Samhd1, Sanbr, Sap130, Sar1b, Sash1, Sash3, Sat1, Sc5d, Scamp1, Scand1, Scap, Scara5, Scarb1, Scarb2, Scnn1a, Scpep1, Scrib, Sdc3, Sdccag8, Sdf2, Sdf4, Sdha, Sdr9c7, Sec14l1, Sec14l4, Sec24a, Sec24b, Sec31b, Sele, Selenbp1, Selenom, Selplg, Sema3e, Sema4a, Sema4b, Sema6d, Senp7, Sephs2, Septin1, Septin10, Septin8, Serf1, Serinc1, Serpina1a, Serpina1b, Serpina6, Serpina7, Serpinb8, Serpind1, Serpinf1, Sesn2, Sesn3, Setd3, Setdb1, Setx, Sfi1, Sfmbt1, Sft2d2, Sfxn1, Sfxn5, Sgms2, Sgo1, Sgtb, Sh2b3, Sh2d4a, Sh3bgrl, Sh3glb1, Sh3pxd2a, Shbg, Shld1, Shmt1, Shpk, Siae, Sigirr, Sik2, Sipa1, Sipa1l1, Sipa1l2, Sipa1l3, Sirpa, Sirt3, Sirt7, Sla, Slamf7, Slamf8, Slc10a2, Slc10a5, Slc11a1, Slc12a2, Slc12a3, Slc12a4, Slc12a6, Slc13a2, Slc13a3, Slc13a5, Slc15a3, Slc15a4, Slc16a10, Slc16a11, Slc16a12, Slc16a2, Slc16a7, Slc16a9, Slc17a4, Slc17a5, Slc20a2, Slc22a1, Slc67a1, Slc22a21, Slc22a23, Slc22a30, Slc22a5, Slc22a7, Slc23a2, Slc25a13, Slc25a19, Slc25a22, Slc25a23, Slc25a27, Slc25a32, Slc25a33, Slc25a34 (PMID 39298647)
- Slc25a42, Slc25a47, Slc26a1, Slc27a2, Slc27a6, Slc29a1, Slc30a1, Slc30a4, Slc35a1, Slc35a2, Slc35a5, Slc35c1, Slc35e2, Slc35e3, Slc35f5, Slc35f6, Slc36a1, Slc37a3, Slc38a10, Slc38a2, Slc38a4, Slc38a7, Slc39a2, Slc39a5, Slc3a1, Slc3a2, Slc40a1, Slc41a1, Slc43a2, Slc44a3, Slc45a4, Slc47a1, Slc49a4, Slc4a2, Slc5a6, Slc66a1, Slc6a12, Slc6a6, Slc6a9, Slc7a2, Slc7a5, Slc8a1, Slc8b1, Slc9a1, Slc9a6, Slco1a1, Slco1a4, Slco2b1, Slco3a1, Slfn2, Slfn9, Slx1b, Smarcc2, Smarcd2, Smc1a, Smc2, Smc4, Smco2, Smg1, Smg6, Smim13, Smoc1, Smpd1, Sms, Smurf1, Snai1, Snai3, Snapc2, Sned1, Snorc, Snrk, Snrnp200, Snrnp25, Snta1, Sntg2, Snx13, Snx14, Snx2, Snx21, Snx25, Snx30, Soat1, Socs7, Sorbs1, Sorbs3, Sord, Xdh, Sos1, Sowahc, Sox12, Sox4, Sp1, Sp2, Sp3, Sp4, Spag9, Spata13, Spata2l, Spats2l, Spc25, Specc1, Sphk2, Spi1, Spic, Spice1, Spink6, Spn, Spns1, Spns2, Spp2, Sppl2b, Sppl3, Spred1, Spred2, Spring1, Spryd3, Spsb4, Sptan1, Sptbn2, Src, Srcap, Srd5a2, Srebf1, Srgap2, Srgap3, Srpk2, Srrd, Srsf4, Srsf5, Ssh2, St3gal3, St6gal1, St6galnac2, St6galnac4, Stab1, Stab2, Stag2, Stambpl1, Stap1, Stard13, Stard3, Stard5, Stat5a, Stat5b, Stat6, Steap2, Stim1, Stim2, Stk11, Stk35, Stk4 (PMID 39298647)
- Stmn1, Stn1, Stom, Ston2, Stx16, Stx2, Stxbp6, Sucnr1, Suco, Suds3, Sulf2, Sult1a1, Sult1b1, Sult1c2, Sult1d1, Sult1e1, Sult2a1, Sult2a2, Sult2a3, Sult2a5, Sumf1, Sumo1, Sun2, Supt3, Supt4a, Susd1, Susd2, Swap70, Sybu, Syk, Syne2, Syt11, Sytl1, Sytl2, Sytl5, Szrd1, Szt2, Tab1, Taf4, Taf8, Tafa5, Tango2, Taok1, Taok2, Taok3, Tap1, Tardbp, Tasor, Tbc1d10a, Tbc1d13, Tbc1d16, Tbc1d17, Tbc1d32, Tbc1d5, Tbc1d9, Tbc1d9b, Tbl1xr1, Tbxas1, Tcaf1, Tceal1, Tcf24, Tcf3, Tcf7, Tcf7l2, Tcirg1, Tcp11l1, Tcp11l2, Tctn2, Tedc2, Teddm2, Tef, Tenm3, Tent2, Terf1, Tert, Tet3, Tex264, Tfdp2, Tgds, Tgfa, Thbs2, Themis2, Thnsl1, Thrb, Thumpd2, Thy1, Tial1, Ticrr, Tifa, Tigd2, Tjp1, Tk1, Tkt, Tlcd1, Tlcd4, Tln1, Tlr1, Tlr13, Tlr5, Tlr7, Tlr8, Tm4sf4, Tm6sf2, Tm7sf3, Tm9sf2, Tm9sf4, Tmc6, Slc9d1, Tmem100, Slc38a12, Tmem106b, Tmem115, Tmem127, Tmem131, Tmem131l, Tmem140, Tmem143, Tmem164, Tmem170b, Tmem181a, Tmem183a, Tmem184a, Tmem184b, Tmem185a, Tmem201, Tmem245, Tmem25, Tmem254, Tmem259, Tmem260, Tmem266, Cdc50b, Tmem35b, Tmem41a, Tmem50a, Tmem59, Tmem63b, Tmem87b, Tmem94, Tmem98, Tmprss6, Tmsb4x, Tmt1a3, Tmt1b, Tmtc2, Tmtc3, Tmtc4, Tmx1, Tnfaip8l1, Tnfaip8l3 (PMID 39298647)
- Tnfrsf11a, Tnfrsf13c, Tnfrsf14, Tnfrsf1a, Tnfrsf1b, Tnfrsf21, Tnks, Tnks2, Tnpo1, Tnr, Tnrc18, Tnrc6b, Tnrc6c, Tns2, Tns3, Togaram1, Tollip, Tomm34, Topors, Tor4a, Tpo, Tpp1, Tpra1, Tpst1, Traf6, Trafd1, Treml6, Treml4, Trf, Trhde, Trim12a, Trim14, Trim24, Trim26, Trim28, Trim30a, Trim30d, Trim34b, Trim41, Trim44, Trim6, Trim68, Trim7, Trim8, Triobp, Trp53bp2, Trpm2, Trpm6, Trpm7, Trpv4, Trrap, Tsc1, Tsc22d4, Tsen54, Tshz1, Tspan12, Tspan14, Tspan15, Tspan4, Tspan9, Tspyl4, Ttc17, Ttc23, Ttc28, Ttc3, Ttc38, Ttc39b, Ttc5, Ttc7, Ttl, Ttll4, Ttll5, Ttyh3, Tuba1b, Tulp4, Tut4, Twsg1, Txlng, Txndc16, Txnip, Tyk2, Tyrobp, Tyw1, Uaca, Uba7, Ubald2, Ubc, Ube2b, Ube2c, Ube2h, Ube2l6, Ube2r2, Ube2u, Ubn1, Ubox5, Ubr2, Ubtd1, Ucp2, Ugt1a10, Ugt1a6a, Ugt1a6b, Ugt2a3, Ugt2b36, Ugt3a1, Ugt3a2, Uhmk1, Ulk1, Umps, Unc119, Unc45b, Unc50, Unc5b, Unc79, Unc93b1, Unk, Upb1, Upk3b, Usf1, Usf2, Usf3, Usp12, Usp19, Usp21, Usp24, Usp30, Usp31, Usp32, Usp38, Usp49, Usp50, Utrn, Vars2, Vav1, Vav2, Vcam1, Vcpip1, Vegfa, Vegfb, Vim, Vkorc1, Vldlr, Vmac, Vpreb3, Vps13a, Vps13b, Vps13c, Vps13d, Vps18, Vps33b, Vps37a (PMID 39298647)
- Vps9d1, Vsig4, Vwce, Vwf, Wac, Wars2, Was, Wbp1l, Wdfy1, Wdfy3, Wdpcp, Wdr19, Wdr26, Wdr47, Wdr7, Wdr81, Wdr86, Wdr91, Wdtc1, Wfdc17, Wipf3, Wiz, Wnk1, Wrnip1, Xpc, Xpnpep3, Xpo6, Xpr1, Xrcc1, Xylb, Xylt2, Yeats4, Ypel3, Yy1, Zbtb14, Zbtb21, Zbtb22, Zbtb38, Zbtb39, Zbtb40, Zbtb44, Zbtb48, Zc3h11a, Zc3h12c, Zc3h4, Zc3hav1, Zcchc14, Zcchc24, Zcchc8, Zdhhc8, Zdhhc9, Zeb2, Zfand1, Zfand2b, Zfand4, Zfc3h1, Zfp113, Zfp12, Zfp120, Zfp13, Zfp169, Zfp180, Zfp212, Zfp217, Zfp27, Zfp275, Zfp276, Zfp277, Zfp316, Zfp318, Zfp367, Zfp369, Zfp36l2, Zfp39, Zfp395, Zfp444, Zfp455, Zfp467, Zfp512, Zfp516, Zfp518a, Zfp52, Zfp524, Zfp532, Zfp595, Zfp629, Zfp644, Zfp646, Zfp647, Zfp652, Zfp653, Zfp689, Zfp704, Zfp746, Zfp760, Zfp777, Zfp784, Zfp791, Zfp799, Zfp820, Zfp821, Zfp825, Zfp865, Zfp868, Zfp87, Zfp871, Zfp934, Zfp935, Zfp945, Zfp952, Zfp955b, Zfp959, Zfp970, Zfp971, Zfp982, Zfpl1, Zfyve1, Zfyve21, Zfyve27, Zfyve9, Zhx2, Zkscan1, Zkscan17, Zmat1, Zmiz1, Zmpste24, Zmym3, Zmym5, Zmym6, Zmynd8, Znrf3, Zranb1, Zranb2, Zranb3, Zscan2, Zscan26, Zswim4, Zswim8, Zxdb, Zzef1 (PMID 39298647)

Compound: bisphenol S (MeSH C543008)
